Organism: Saccharomyces cerevisiae S288C
EC: 2.7.11.25
General function: stress-activated MAPK cascade
Specific function: Kinase involved in a signal transduction pathway that is activated by changes in the osmolarity of the extracellular environment. Activates the PBS2 MAP kinase kinase by phosphorylation.

Pathways:
Stress-activated signalling pathways: high osmolarity (PW002516); Stress-activated signalling pathways: high osmolarity 1469654356 (PW002970)

Gene Ontology:
Function: protein phosphorylation; cell cortex; protein autophosphorylation; positive regulation of actin cytoskeleton reorganization; MAP kinase kinase kinase activity; MAPK cascade involved in osmosensory signaling pathway; stress-activated MAPK cascade; osmosensory signaling via phosphorelay pathway; actin binding; cellular hyperosmotic response; ATP binding; cytosol; cellular bud neck; cellular bud tip; incipient cellular bud site

Protein: MAP kinase kinase kinase SSK2 (SSK2, YNR031C, UniProt P53599); also called Suppressor of sensor kinase 2